Reaction: H2O + 4-Chlorobenzoyl-CoA <-> Cl- + 4-Hydroxybenzoyl-CoA (SABIO-RK)
Pathways: Benzoate degradation; Fluorobenzoate degradation; Metabolic pathways; Microbial metabolism in diverse environments
KEGG Reaction: R04101
MetaNetX Reaction: MNXR108658
Rhea Reaction: 14853
MetaCyc Reaction: 3.8.1.7-RXN

Pseudomonas reinekei: 4-chlorobenzoyl-CoA dehalogenase (EC 3.8.1.7), A5JTM5. Source: The strength of dehalogenase-substrate hydrogen bonding correlates with the rate of Meisenheimer intermediate formation (PMID 12899635).
  - 4-Chlorobenzoyl-CoA + H2O => 4-Hydroxybenzoyl-CoA + Cl-
  values for mutant G113S, pH 7.5, 25.0 °C: Km(4-Chlorobenzoyl-CoA) 6.2e-05 M, kcat(4-Chlorobenzoyl-CoA) 4.5 s^-1
Pseudomonas sp.: 4-chlorobenzoyl-CoA dehalogenase (EC 3.8.1.7).
  - 4-Chlorobenzoyl-CoA + H2O => Cl- + 4-Hydroxybenzoyl-CoA; rate law Michaelis-Menten; recombinant; pH 7.5, 25 °C; concentration(4-Chlorobenzoyl-CoA) 6e-06 to 6e-05 M, concentration(unknown compound) 8.5e-07 M, Km(4-Chlorobenzoyl-CoA) 1.5e-05 ± 1e-06 M, kcat 0.26 ± 0.01 s^-1, kcat/Km(4-Chlorobenzoyl-CoA) 1.7e+04 M^-1 s^-1
  - H2O + 4-Chlorobenzoyl-CoA => Cl- + 4-Hydroxybenzoyl-CoA; rate law Michaelis-Menten; recombinant; pH 8.5, 25 °C; concentration(unknown compound) 8.5e-07 M, Km(4-Chlorobenzoyl-CoA) 9.2e-06 ± 5e-07 M, concentration(4-Chlorobenzoyl-CoA) 6e-06 to 6e-05 M, kcat 0.409 ± 0.006 s^-1
Pseudomonas sp.: 4-chlorobenzoyl-CoA dehalogenase (EC 3.8.1.7), A5JTM5. Source: The strength of dehalogenase-substrate hydrogen bonding correlates with the rate of Meisenheimer intermediate formation (PMID 12899635).
  - 4-Chlorobenzoyl-CoA + H2O => 4-Hydroxybenzoyl-CoA + Cl-; rate law Michaelis-Menten; recombinant; pH 7.5, 25 °C; Km(4-Chlorobenzoyl-CoA) 3.7e-06 ± 3e-07 M, concentration(unknown compound) 3e-08 M, kcat 0.6 ± 0.01 s^-1, concentration(4-Chlorobenzoyl-CoA) 1e-06 to 5e-05 M
  - 4-Chlorobenzoyl-CoA + H2O => Cl- + 4-Hydroxybenzoyl-CoA
  - H2O + 4-Chlorobenzoyl-CoA => 4-Hydroxybenzoyl-CoA + Cl-